(+)-Thujan-3-ol
KEGG compound C20261

Properties:
Formula: C10H18O
Exact mass: 154.1358
Mol weight: 154.2493

Reactions:
(+)-Thujan-3-ol + NAD+ <=> (+)-Thujan-3-one + NADH + H+ (R09986, EC 1.1.1.323)
(+)-Thujan-3-ol + NADP+ <=> (+)-Thujan-3-one + NADPH + H+ (R09987, EC 1.1.1.323)

Classification:
Lipids > PR  Prenol lipids > PR01 Isoprenoids > PR0102 C10 isoprenoids (monoterpenes) > PR010212 Bicyclic monoterpenoids

Cross-references:
PubChem: 163312001
